Caption: A. SUMO E1, E2, multiple SUMO E3s, and specific SUMO substrates can be targeted by STUbL-mediated protein degradation, an effect that can be counteracted by specific deubiquitinases or desumoylases.B. SUMO E2, SUMO E3s, and desumoylases can be targeted to specific nuclear and chromosomal structures to induce large scale changes in sumoylation.
Paper: SUMO-mediated regulation of nuclear functions and signaling processes. Xiaolan Zhao. Mol Cell. 2018 Aug 2;71(3):409-418. PMC6095470, F2
Pathway figure: SUMO-mediated regulation of nuclear functions and signaling processes
